Targets of SMP1
Saccharomyces cerevisiae S288C, Saccharomyces Genome Database

Regulator gene: YBR182C, Smp1p

Targets (11):
- YBR053C, regucalcin: microarray RNA expression level
- SIT1 (YEL065W), siderophore transporter: microarray RNA expression level
- SPI1 (YER150W), Spi1p: microarray RNA expression level
- APL1 (YJR005W), Apl1p: microarray RNA expression level
- FRE1 (YLR214W), ferric/cupric-chelate reductase: microarray RNA expression level
- CCW14 (YLR390W-A), Ccw14p: chromatin immunoprecipitation-chip
- FET3 (YMR058W), ferroxidase FET3: microarray RNA expression level
- CMK2 (YOL016C), calmodulin-dependent protein kinase CMK2: microarray RNA expression level
- HPF1 (YOL155C), mannoprotein: microarray RNA expression level
- ENB1 (YOL158C), Enb1p: microarray RNA expression level
- FIT3 (YOR383C), Fit3p: microarray RNA expression level
